Organism: Burkholderia mallei (strain SAVP1)

Sub-pathway: succinate from succinyl-CoA (ligase route)
Step 1 of 1: Succinate--CoA ligase [ADP-forming] subunit beta, gene sucC (BMASAVP1_A2675), UniProt A1V6W8, EC 6.2.1.5
  succinyl-CoA + ADP + phosphate => succinate + ATP + CoA [RHEA:17661]
  succinyl-CoA + GDP + phosphate => GTP + succinate + CoA [RHEA:22120]
  Cofactors: Mg(2+)
  Evidence for the pathway: by sequence model

Pathway: tricarboxylic acid cycle (carbohydrate metabolism) in Burkholderia mallei (strain SAVP1).
